Relations of Homo sapiens LIMD2 in Comparative Toxicogenomics Database, through Pathway Commons
This database curates links between chemicals and genes. Its gene-to-gene pairs are inferred by rule, often only because both genes are linked to the same chemical, so the cited papers may not show a direct effect.

LIMD2 has its expression controlled by TGFB1 [PMID 30165855].
LIMD2 is affected by 17beta-estradiol [PMID 30165855]; Arsenic [PMID 25304211]; Delta(9)-tetrahydrocannabinol [PMID 32103029]; N(alpha)-methyl-L-tryptophan [PMID 31054353]; acrylamide [PMID 32763439]; aflatoxin B1 [PMID 21641981]; aristolochic acid A [PMID 33212167]; benzo[a]pyrene [PMID 26238291, 27901495]; benzo[a]pyrene diol epoxide I [PMID 26238291]; calcitriol [PMID 26485663]; cisplatin [PMID 27392435]; copper(II) sulfate [PMID 19549813]; disodium selenite [PMID 18175754]; diuron [PMID 35967413]; doxorubicin [PMID 29803840]; gold molecular entity [PMID 34973136]; nickel atom [PMID 24768652, 25583101]; rotenone [PMID 29955902]; sunitinib [PMID 31533062]; titanium dioxide [PMID 34973136]; tris(2-butoxyethyl) phosphate [PMID 29024780]; valproic acid [PMID 23527032, 29154799].